3,5-dimethyl-2-(3-pyridyl)thiazolidin-4-one
Homo sapiens, Comparative Toxicogenomics Database, MeSH C065776

Interactions in context:
- CYP2A6 gene polymorphism affects the metabolism of and affects the susceptibility to 3,5-dimethyl-2-(3-pyridyl)thiazolidin-4-one (PMID 10087035)
- CYP2A6 protein results in increased metabolism of 3,5-dimethyl-2-(3-pyridyl)thiazolidin-4-one (PMID 12464242)
